MORC3 (Homo sapiens): relations recorded in Comparative Toxicogenomics Database
Gene-to-gene relations here were derived automatically, often by joining two papers through a shared chemical. They need not mean that one gene acts on the other.

MORC3 has its state changed by AQP7 [PMID 11972053, 32406909]; AQP9 [PMID 11972053, 19341753, 32406909]; AS3MT [PMID 28537708, 32406909]; CTSL [PMID 23968587, 32406909]; GSTO1 [PMID 16930657, 32406909]; PNP [PMID 12928150, 19248796, 32406909]; SLCO1B1 [PMID 16479312, 32406909].
MORC3 is affected by 5-aza-2'-deoxycytidine [PMID 19194470]; Aflatoxin B2 alpha [PMID 30157460]; FR900359 [PMID 37730182]; Gold [PMID 25523186]; N(alpha)-methyl-L-tryptophan [PMID 31054353]; Resveratrol [PMID 23557933]; acrolein [PMID 32699268]; aflatoxin B1 [PMID 27153756]; all-trans-retinoic acid [PMID 33167477]; alpha-pinene [PMID 32699268]; arsenite(3-) [PMID 32406909]; benzo[a]pyrene [PMID 27901495]; bisphenol A [PMID 31601247]; caffeine [PMID 35688186]; cobalt dichloride [PMID 19376846]; copper(II) sulfate [PMID 19549813]; cyclosporin A [PMID 20106945]; dicrotophos [PMID 28302478]; doxorubicin [PMID 29803840]; ethyl methanesulfonate [PMID 23649840]; formaldehyde [PMID 20655997, 23649840]; methyl methanesulfonate [PMID 23649840]; ozone [PMID 32699268]; phenobarbital [PMID 19159669]; sunitinib [PMID 31533062].
MORC3 is affected by urethane [PMID 28818685]; valproic acid [PMID 23179753, 25979313, 27188386]; volatile organic compound [PMID 32699268].
MORC3 is in a complex with G3BP1.